acyl-glycerophosphoethanolamine (S. typhimurium) (cpd29707) in ModelSEED biochemistry

Formed in:
- H2O + 0.02 Phosphatidylethanolamine (S. typhimurium) <=> H+ + 0.69 Palmitate + 0.02 ocdca + 0.13 Myristic acid + 0.04 hexadecenoate + 0.03 octadecenoate + 0.03 octadecynoate + 0.02 acyl-glycerophosphoethanolamine (S. typhimurium) + 0.06 Octadecatetraenoic acid (n-C18:4) (rxn30518)
Consumed in:
- H2O + 0.02 acyl-glycerophosphoethanolamine (S. typhimurium) <=> H+ + 0.69 Palmitate + Glycerophosphoethanolamine + 0.02 ocdca + 0.13 Myristic acid + 0.04 hexadecenoate + 0.03 octadecenoate + 0.03 octadecynoate + 0.06 Octadecatetraenoic acid (n-C18:4) (rxn30490)